Organism: Ligilactobacillus salivarius (strain UCC118) (Lactobacillus salivarius)

Sub-pathway: (S)-tetrahydrodipicolinate from L-aspartate
Step 3 of 4: 4-hydroxy-tetrahydrodipicolinate synthase, gene dapA (LSL_0639), UniProt Q1WU86, EC 4.3.3.7
  L-aspartate 4-semialdehyde + pyruvate = (2S,4S)-4-hydroxy-2,3,4,5-tetrahydrodipicolinate + H2O + H(+) [RHEA:34171]
  Location: Cytoplasm
  Evidence for the pathway: by sequence model
Step 4 of 4: 4-hydroxy-tetrahydrodipicolinate reductase, gene dapB (LSL_0705), UniProt Q1WU20, EC 1.17.1.8
  (S)-2,3,4,5-tetrahydrodipicolinate + NAD(+) + H2O = (2S,4S)-4-hydroxy-2,3,4,5-tetrahydrodipicolinate + NADH + H(+) [RHEA:35323]
  (S)-2,3,4,5-tetrahydrodipicolinate + NADP(+) + H2O = (2S,4S)-4-hydroxy-2,3,4,5-tetrahydrodipicolinate + NADPH + H(+) [RHEA:35331]
  Location: Cytoplasm
  Function: Catalyzes the conversion of 4-hydroxy-tetrahydrodipicolinate (HTPA) to tetrahydrodipicolinate.
  Evidence for the pathway: by sequence model

Sub-pathway: LL-2,6-diaminopimelate from (S)-tetrahydrodipicolinate (acetylase route)
Step 1 of 3: 2,3,4,5-tetrahydropyridine-2,6-dicarboxylate N-acetyltransferase, gene dapH (LSL_0468), UniProt Q1WUQ8, EC 2.3.1.89
  (S)-2,3,4,5-tetrahydrodipicolinate + acetyl-CoA + H2O = L-2-acetamido-6-oxoheptanedioate + CoA [RHEA:13085]
  Function: Catalyzes the transfer of an acetyl group from acetyl-CoA to tetrahydrodipicolinate.
  Evidence for the pathway: by sequence model
Step 3 of 3: N-acetyldiaminopimelate deacetylase, gene LSL_0469, UniProt Q1WUQ7, EC 3.5.1.47
  N-acetyl-(2S,6S)-2,6-diaminopimelate + H2O = (2S,6S)-2,6-diaminopimelate + acetate [RHEA:20405]
  Evidence for the pathway: by sequence model

Sub-pathway: DL-2,6-diaminopimelate from LL-2,6-diaminopimelate
Step 1 of 1: Diaminopimelate epimerase, gene dapF (LSL_0856), UniProt Q1WTU5, EC 5.1.1.7
  (2S,6S)-2,6-diaminopimelate = meso-2,6-diaminopimelate [RHEA:15393]
  Location: Cytoplasm
  Evidence for the pathway: by sequence model

Pathway: L-lysine biosynthesis via DAP pathway (amino-acid biosynthesis) in Ligilactobacillus salivarius (strain UCC118) (Lactobacillus salivarius).
